ARL2-TBCD complex
Homo sapiens, CORUM

Arl2 has a role in modulating the interaction of tubulin-folding cofactors with native tubulin in vivo.

Synonyms: ARL2-Tubulin-folding cofactor D complex
Functions: microtubule cytoskeleton organization
Cell line: 293T cells
Purification: cross-linking study
Reference: PMID 10831612

Subunits (2):
- ARL2 (ARF like GTPase 2): ADP-ribosylation factor-like protein 2
- TBCD (tubulin folding cofactor D): Tubulin-specific chaperone D
